Source: MiMeDB, the Microbial Metabolites Database

Reactions (main precursor => main product):
SAICAR => AICAR; enzyme: adenylosuccinate lyase; type: adenylosuccinate lyase; source VMH
5-Aminoimidazole ribonucleotide => 5-Amino-1-(5-phospho-D-ribosyl)imidazole-4-carboxylate; enzyme: phosphoribosylaminoimidazole carboxylase, phosphoribosylaminoimidazole succinocarboxamide synthetase; type: phosphoribosylaminoimidazole carboxylase; source VMH

Subsystem: Purine synthesis